MNXR150773: acetyl-CoA:fumigaclavine B O-acetyltransferase

Reaction: Fumigaclavine A (MNXM1100302) + CoA (MNXM727276) = Fumigaclavine B (MNXM1100303) + acetyl-CoA (MNXM1104266)
Mass and charge balanced.
Compounds:
- Fumigaclavine A (MNXM1100302; keggC:C20436), C18H22N2O2, charge 0, SMILES CC(=O)O[C@@H]1[C@@H]2C3=CC=CC4=C3C(=CN4)C[C@H]2N(C)C[C@H]1C
- CoA (MNXM727276; chebi:57287), C21H32N7O16P3S, charge -4, SMILES CC(C)(COP(=O)([O-])OP(=O)([O-])OC[C@H]1O[C@@H](N2C=NC3=C2N=CN=C3N)[C@H](O)[C@@H]1OP(=O)([O-])[O-])[C@@H](O)C(=O)NCCC(=O)NCCS
- Fumigaclavine B (MNXM1100303; keggC:C20437), C16H20N2O, charge 0, SMILES C[C@@H]1CN(C)[C@@H]2CC3=CNC4=C3C(=CC=C4)[C@H]2[C@H]1O
- acetyl-CoA (MNXM1104266; chebi:57288), C23H34N7O17P3S, charge -4, SMILES CC(=O)SCCNC(=O)CCNC(=O)[C@H](O)C(C)(C)COP(=O)([O-])OP(=O)([O-])OC[C@H]1O[C@@H](N2C=NC3=C2N=CN=C3N)[C@H](O)[C@@H]1OP(=O)([O-])[O-]
EC numbers: 2.3.1.205 (fumigaclavine B O-acetyltransferase)

The same reaction in each source database:
- KEGG R10200 (acetyl-CoA:fumigaclavine B O-acetyltransferase): Acetyl-CoA + Fumigaclavine B <=> CoA + Fumigaclavine A
- SABIO-RK 15654: Acetyl-CoA + Fumigaclavine B = Coenzyme A + Fumigaclavine A
- ModelSEED rxn21730 (RXN-11366.c): Acetyl-CoA + fumigaclavine B = CoA + fumigaclavine A
- ModelSEED rxn40077 (acetyl-CoA:fumigaclavine B O-acetyltransferase): Acetyl-CoA + Fumigaclavine B = CoA + Fumigaclavine A
